EC 4.2.3.215: delta-araneosene synthase

Reaction catalysed:
- (2E,6E,10E)-geranylgeranyl diphosphate = delta-araneosene + diphosphate
Comments:
- Isolated from the fungus Colletotrichum gloeosporioidea.
- delta-Araneosene may be involved in the biosynthesis of dolasta-1(15),8-diene (see EC 4.2.3.214) and cycloaraneosene (see EC 4.2.3.191).
Class: Lyases (EC 4.-.-.-) > Carbon-oxygen lyases (EC 4.2.-.-) > Acting on phosphates (EC 4.2.3.-)
Rhea reactions: (2E,6E,10E)-geranylgeranyl diphosphate = delta-araneosene + diphosphate (RHEA:78275)
Cofactors recorded on its proteins: Mg(2+) (1)

Swiss-Prot proteins (1 in 1 organisms):
- Colletotrichum gloeosporioides (Anthracnose fungus) (Glomerella cingulata): CgDS (P9WEV7)
